monoterpene biosynthesis (part 1 of 2)

Organisms with evidence: Arabidopsis thaliana, Abies grandis, Picea abies, Solanum lycopersicum, Vitis vinifera
Source: PlantCyc 17.0

Identifier: PWY-3041
Pathway class: Monoterpenoid Biosynthesis; Generation of Precursor Metabolites and Energy
Linked pathways: geranyl pyrophosphate -> geranyl pyrophosphate biosynthesis
Expected taxonomic range: Spermatophyta
References: PMID 21879766, 21807213, 15184006, 17585921, 17584945, 20964856, 16124230, 17080306, 17914872, 19183286, 15299125, 10441373, 9442047, 10700382, 12624761, 12214699

Summary:
General Information : Terpenes comprise a very large class of plant secondary metabolites that serves a variety of different functions in basic and specialized metabolism. The majority of these compounds are likely to operate as direct defense agents because they often exhibit toxic and deterrent effects against plant pathogens and herbivores. However, since all monoterpenes, many sesquiterpenes and a few diterpenes have high vapor pressure at ambient temperature and volatize easily, these compounds could also act at a distance from the plant, serving as attractants or deterrents for pollinators and herbivores, or as signals released after damage by herbivores to attract their predators and parasitoids. In fact, volatile monterpenes and sesquiterpenes have frequently been shown to be emitted from flowers and other aerial parts of the plant, and their release is often developmentally regulated or induced by damage [PMID 12724546, 15310830, 14756770]. Curiously,volatile monoterpenes and sesquiterpenes have also been reported to be synthesized and accumulated in roots and rhizomes of various plant species [PMID 12214699]. As a consequence of their antimicrobial and antiherbivore activity, these substances may serve as direct defenses of below-ground tissue when they accumulate. Structural Information : Monoterpenes contain a 10-carbon backbone and are all synthesized from the common precursor geranyl diphosphate by the action of various monoterpene synthases. One characteristic feature of most terpene synthases (TPSs; monoterpenes, diterpenes, sesquiterpenes) is the formation of multiple products from a single substrate [PMID 9442047]. Comparative sequence analyses have shown that, within the same plant genome, TPSs making different products may be more similar to each other than TPSs making the same product in different species.

Steps (part 1 of 2):
1. geranyl pyrophosphate => (-)-β-pinene + pyrophosphate (EC 4.2.3.120; RXN-5107)
   enzyme: pinene synthase [Abies grandis], encoded by g-lim1; evidence: PMID 9268308. Note: A cDNA clone was isolated from the stem tissue of Grand fir (Abies grandis) saplings. The cDNA cloned and expressed into E. coli where was tested for its terpene synthase activity in the presence of geranyl pyrophosphate, (2E,6E)-farnesyl pyrophosphate and geranylgeranyl pyrophosphate. Of the three tested substrates, only geranyl pyrophosphate amounted any detectable product. The main product catalyzed by the enzyme is (4S)-limonene, however, smaller amounts of (-)-β-pinene, (-)-α-pinene and (-)-β-phellandrene were also found [optical pure standards were not available for the confirmation of the β-phellandrene enantiomeric form; stereochemical considerations however suggested it to be in the (-)-(4S) form].
   enzyme: pinene synthase [Abies grandis], encoded by g-pin1; evidence: PMID 9268308. Note: A cDNA clone was isolated from the stem tissue of Grand fir (Abies grandis) saplings. The cDNA cloned and expressed into E. coli where was tested for its terpene synthase activity in the presence of geranyl pyrophosphate, (2E,6E)-farnesyl pyrophosphate and geranylgeranyl pyrophosphate. Of the three tested substrates, only geranyl pyrophosphate amounted any detectable product. The enzyme catalyzed the formation of both (-)-β-pinene and (-)-α-pinene.
   enzyme: β-pinene synthase [Abies grandis], encoded by g-teo (AG9); evidence: PMID 10441373. Note: Terpinolene synthase is primarily involved in the biosynthesis of a range of monoterpenes in Abies grandis (Grand Fir). The monoterpenes detected were (in decreasing amounts): terpinolene (42%), (-)-α-pinene (18%), (4S)-limonene (11%), (-)-β-pinene (10%), and several other detected in minor amounts (less than 5%).
   enzyme: β-pinene synthase [Abies grandis], encoded by g-pin2 (AG11); evidence: PMID 10441373. Note: (-)-Limonene synthase/(-)-α-pinene synthase is primarily involved in the biosynthesis of a range of monoterpenes in Abies grandis (Grand Fir). The monoterpenes detected were (in decreasing amounts): (4S)-limonene (35%), (-)-α-pinene (24%), (-)-β-phellandrene (20%), (-)-β-pinene (11%), sabinene (10%), and several other detected in minor amounts (less than 5%).
   enzyme: pinene synthase [Arabidopsis thaliana], encoded by AT3G25810
   enzyme: β-pinene synthase [Picea abies], encoded by TPS-Pin; evidence: PMID 15310829. Note: A cDNA clone was isolated from the shoots of Norway spruce (Picea abies L. Karst) seedlings. The cDNA cloned and expressed into E. coli where was tested for its terpene synthase activity in the presence of geranyl pyrophosphate, (2E,6E)-farnesyl pyrophosphate and geranylgeranyl pyrophosphate. Of the three tested substrates, only geranyl pyrophosphate amounted any detectable product. The enzyme predominantly catalyzed the formation (-)-β-pinene (57.1%), (-)-α-pinene (27.4%), (-)-β-phellandrene (11%), β-myrcene (2.1%), and trace amounts of (4R)-limonene (0.7%), (+)-α-pinene (0.7%), (+)-β-pinene (0.6%), (4S)-limonene (0.4%).
   enzyme: β-pinene synthase [Picea abies], encoded by TPS-Lim; evidence: PMID 15310829. Note: A cDNA clone was isolated from the shoots of Norway spruce (Picea abies L. Karst) seedlings. The cDNA cloned and expressed into E. coli where it was tested for its terpene synthase activity in the presence of geranyl pyrophosphate, (2E,6E)-farnesyl pyrophosphate and geranylgeranyl pyrophosphate. In the presence of geranyl pyrophosphate, the enzyme predominantly catalyzed the formation (4S)-limonene (87.8%) with small amount of β-myrcene (5.2%), (-)-α-pinene (4.4%), (4R)-limonene (2.1%), and (-)-β-pinene (0.5%).
   enzyme: β-pinene synthase [Abies grandis], encoded by g-βphe (AG8); evidence: PMID 10441373. Note: (-)-(4S)-β-Phellandrene synthase is primarily involved in the biosynthesis of a range of monoterpenes in Abies grandis (Grand Fir). The monoterpenes detected were (in decreasing amounts): (-)-β-phellandrene (52%), (-)-β-pinene (34%), (-)-α-pinene (9%), (4S)-limonene (6%), and several other detected in minor amounts (less than 5%).
   enzyme: (-)-(1S,5S)-β-pinene synthase [Arabidopsis thaliana], encoded by TPS-Cin (AT3G25820); evidence: PMID 15299125. Note: The main product of the conversion of geranyl-PP by TPS-Cin is the monoterpene 1,8-cineole (52%). This enzyme is however also able to calalyze the biosynthesis of several additional monoterpenes, albeit in minor quantities: sabinene (14.5%), myrcene (13.3%), β-pinene (7.8%), limonene (4%), α-terpineol (2.4%), α-pinene (1.9%), terpinolene (0.8%) and α-thujene (0.6%).
2. geranyl pyrophosphate => (4S)-limonene + pyrophosphate (EC 4.2.3.16; 4.2.3.16-RXN)
   enzyme: limonene synthase [Abies grandis], encoded by f-δsel1 (AG4); evidence: PMID 9442047. Note: δ-Selinene synthase is primarily involved in the biosynthesis of sesquiterpenes in Abies grandis (Grand Fir) but has been shown to produce a range of monoterpenes when incubated in the presence of geranyl diphosphate. Sesquiterpenes detected (in decreasing amounts): (+)-δ-selinene (25.3%), (E,E)-germacrene B (17.4%), guaia-6,9-diene (9.7%), germacrene A (6.7%), (+)-δ-amorphene (6.4%), germacrene C (3.4%), (-)-α-amorphene (2.7%), α-selinene (1.7%), (-)-β-caryophyllene (1.5%), (+)-δ-cadinene (1.4%), (Z,E)-germacrene B (1.3% tentative assignment), seli-3,7(11)-diene (1.2%), (-)-germacrene D (0.8%), α-humulene (0.7%), (S)-β-bisabolene (0.7%), sibirene (0.7%), α-guaiene (0.2%), (+)-α-cadinene (0.2%), α-ylangene (0.1%) and α-copaene (0.1%). Several additional unknown sesquiterpenes were detected in minor amounts (less than 1%). Monoterpenes detected (in decreasing amounts): (4S)-limonene (41.2%), (Z)-β-ocimene (22.4%), β-myrcene (15.1%), terpinolene (9.3%), (E)-β-ocimene (6.0%), α-terpinene (3.6%), γ-terpinene (2.4%) and several others detected in minor amounts (less than 1%).
   enzyme: limonene synthase [Abies grandis], encoded by g-lim1; evidence: PMID 9268308. Note: A cDNA clone was isolated from the stem tissue of Grand fir (Abies grandis) saplings. The cDNA cloned and expressed into E. coli where was tested for its terpene synthase activity in the presence of geranyl pyrophosphate, (2E,6E)-farnesyl pyrophosphate and geranylgeranyl pyrophosphate. Of the three tested substrates, only geranyl pyrophosphate amounted any detectable product. The main product catalyzed by the enzyme is (4S)-limonene, however, smaller amounts of (-)-β-pinene, (-)-α-pinene and (-)-β-phellandrene were also found [optical pure standards were not available for the confirmation of the β-phellandrene enantiomeric form; stereochemical considerations however suggested it to be in the (-)-(4S) form].
   enzyme: limonene synthase [Abies grandis], encoded by f-γhum (AG5); evidence: PMID 9442047. Note: γ-Humulene synthase is primarily involved in the biosynthesis of sesquiterpenes in Abies grandis (Grand Fir) but has been shown to produce a range of monoterpenes when incubated in the presence of geranyl diphosphate. Sesquiterpenes detected (in decreasing amounts): γ-humulene (28.6%), sibirene (15.1%), longifolene (11.8%), β-himachalene (7.2%), γ-himachalene (5.8%), α-himachalene (4.8%), (S)-β-bisabolene (3.9%), α-longipinene (3.4%), (+)-sativene (3.1%), α-ylangene (2.7%), β-gurjunene (2.0%), (E) γ-bisabolene (1.9%), β-longipinene (1.5%), (E)-β-farnesene (1.3%). A large number of sesquiterpenes produced in small amounts were also detected: α-cubebene (0.9%), (+)-δ-amorphene (0.5%), (-)-α-amorphene (0.5%), β-ylangene (0.3%), longicyclene (0.2%), α-cubebene (0.1%), (-)-β-cubebene (0.1%), α-copaene (0.1%), (Z,E)-germacrene B (0.1%), and cyclosativene (<0.1%). Twenty-six additional sesquiterpenes in amounts below 1% were detected. Monoterpenes detected (in decreasing amounts): (4S)-limonene (65%), terpinolene (21%), β-myrcene (9%), (E)-β-ocimene (5%) and several other detected in minor amounts (less than 1%).
   enzyme: limonene synthase [Mentha spicata], encoded by LC; evidence: PMID 8226816. Note: The committing step in the biosynthesis of monoterpenes in mint species is the cyclization of geranyl pyrophosphate to the olefin (-)-4S-limonene. This enzyme seemingly catalyzes a slow, possibly rate-limiting, step of monoterpene biosynthesis in Mentha.
   enzyme: limonene synthase [Mentha x piperita], gene not recorded; evidence: PMID 1559995. Note: The committing step in the biosynthesis of monoterpenes in mint species is the cyclization of geranyl pyrophosphate to the olefin (-)-4S-limonene. This enzyme seemingly catalyzes a slow, possibly rate-limiting, step of monoterpene biosynthesis in Mentha.
   enzyme: limonene synthase [Abies grandis], encoded by g-teo (AG9); evidence: PMID 10441373. Note: Terpinolene synthase is primarily involved in the biosynthesis of a range of monoterpenes in Abies grandis (Grand Fir). The monoterpenes detected were (in decreasing amounts): terpinolene (42%), (-)-α-pinene (18%), (4S)-limonene (11%), (-)-β-pinene (10%), and several other detected in minor amounts (less than 5%).
   enzyme: limonene synthase [Arabidopsis thaliana], encoded by TPS10 (AT2G24210); evidence: PMID 10700382. Note: Partial protein lacking the first 36 amino acids of the polypeptide. These 36 acids are postulated to be part of the targeting signal. Therefore the truncation does not affect the mature protein studied in E.coli. β-Myrcene is the main conversion product catalyzed by TPS10 (56%), followed by (E)-β-ocimene (20%) and minor amounts of cyclic monoterpenes (each less than 5%): limonene, 2-carene and tricyclene.
   enzyme: limonene synthase [Picea abies], encoded by TPS-Car; evidence: PMID 12602896. Note: A cDNA clone was isolated from young developing shoots and foliage of Norway spruce (Picea abies L. Karst). The cDNA cloned and expressed into E. coli where it was tested for its terpene synthase activity in the presence of geranyl pyrophosphate, (2E,6E)-farnesyl pyrophosphate and geranylgeranyl pyrophosphate. Of the three tested substrates, only geranyl pyrophosphate amounted any detectable product: (+)-3-carene (77.7%), terpinolene (11%), sabinene (5%), β-myrcene (3%), γ-terpinene (1%), (-)-α-pinene (0.9%), (-)-β-phellandrene (0.7%), α-terpinene (0.6%), (4S)-limonene (0.4%).
   enzyme: limonene synthase [Abies grandis], encoded by g-pin2 (AG11); evidence: PMID 10441373. Note: (-)-Limonene synthase/(-)-α-pinene synthase is primarily involved in the biosynthesis of a range of monoterpenes in Abies grandis (Grand Fir). The monoterpenes detected were (in decreasing amounts): (4S)-limonene (35%), (-)-α-pinene (24%), (-)-β-phellandrene (20%), (-)-β-pinene (11%), sabinene (10%), and several other detected in minor amounts (less than 5%).
   enzyme: (4S)-limonene synthase [Arabidopsis thaliana], encoded by AT3G25810
   enzyme: fenchol synthase [Ocimum basilicum], encoded by FES; evidence: PMID 15516500. Note: A cDNA clone was isolated from Ocimum bascilicum. This was recombinantly expressed in E.coli and the protein was characterized. The cDNA encodes a protein sequence which is 95.1% identitical to β-myrcene synthase. The gene was named FES and it catalyzes the formation of fenchol, a-pinene, limonene, and one additional unidentified monoterpene.
   enzyme: limonene synthase [Picea abies], encoded by TPS-Pin; evidence: PMID 15310829. Note: A cDNA clone was isolated from the shoots of Norway spruce (Picea abies L. Karst) seedlings. The cDNA cloned and expressed into E. coli where was tested for its terpene synthase activity in the presence of geranyl pyrophosphate, (2E,6E)-farnesyl pyrophosphate and geranylgeranyl pyrophosphate. Of the three tested substrates, only geranyl pyrophosphate amounted any detectable product. The enzyme predominantly catalyzed the formation (-)-β-pinene (57.1%), (-)-α-pinene (27.4%), (-)-β-phellandrene (11%), β-myrcene (2.1%), and trace amounts of (4R)-limonene (0.7%), (+)-α-pinene (0.7%), (+)-β-pinene (0.6%), (4S)-limonene (0.4%).
   enzyme: limonene synthase [Picea abies], encoded by TPS-Lim; evidence: PMID 15310829. Note: A cDNA clone was isolated from the shoots of Norway spruce (Picea abies L. Karst) seedlings. The cDNA cloned and expressed into E. coli where it was tested for its terpene synthase activity in the presence of geranyl pyrophosphate, (2E,6E)-farnesyl pyrophosphate and geranylgeranyl pyrophosphate. In the presence of geranyl pyrophosphate, the enzyme predominantly catalyzed the formation (4S)-limonene (87.8%) with small amount of β-myrcene (5.2%), (-)-α-pinene (4.4%), (4R)-limonene (2.1%), and (-)-β-pinene (0.5%).
   enzyme: limonene synthase [Abies grandis], encoded by g-cam (AG6); evidence: PMID 10441373. Note: (-)-(1S,4R)-Camphene synthase is primarily involved in the biosynthesis of a range of monoterpenes in Abies grandis (Grand Fir). The monoterpenes detected were (in decreasing amounts): (-)-camphene (54%), (-)-α-pinene (32%), (4S)-limonene (7%), and several other detected in minor amounts (less than 5%).
   enzyme: limonene synthase [Abies grandis], encoded by g-βphe (AG8); evidence: PMID 10441373. Note: (-)-(4S)-β-Phellandrene synthase is primarily involved in the biosynthesis of a range of monoterpenes in Abies grandis (Grand Fir). The monoterpenes detected were (in decreasing amounts): (-)-β-phellandrene (52%), (-)-β-pinene (34%), (-)-α-pinene (9%), (4S)-limonene (6%), and several other detected in minor amounts (less than 5%).
   enzyme: limonene synthase [Arabidopsis thaliana], encoded by TPS-Cin (AT3G25820); evidence: PMID 15299125. Note: The main product of the conversion of geranyl-PP by TPS-Cin is the monoterpene 1,8-cineole (52%). This enzyme is however also able to calalyze the biosynthesis of several additional monoterpenes, albeit in minor quantities: sabinene (14.5%), myrcene (13.3%), β-pinene (7.8%), limonene (4%), α-terpineol (2.4%), α-pinene (1.9%), terpinolene (0.8%) and α-thujene (0.6%).
3. geranyl pyrophosphate => (E)-β-ocimene + pyrophosphate (EC 4.2.3.106; RXN-5109)
   enzyme: (E)-β-ocimene synthase [Abies grandis], encoded by f-δsel1 (AG4); evidence: PMID 9442047. Note: δ-Selinene synthase is primarily involved in the biosynthesis of sesquiterpenes in Abies grandis (Grand Fir) but has been shown to produce a range of monoterpenes when incubated in the presence of geranyl diphosphate. Sesquiterpenes detected (in decreasing amounts): (+)-δ-selinene (25.3%), (E,E)-germacrene B (17.4%), guaia-6,9-diene (9.7%), germacrene A (6.7%), (+)-δ-amorphene (6.4%), germacrene C (3.4%), (-)-α-amorphene (2.7%), α-selinene (1.7%), (-)-β-caryophyllene (1.5%), (+)-δ-cadinene (1.4%), (Z,E)-germacrene B (1.3% tentative assignment), seli-3,7(11)-diene (1.2%), (-)-germacrene D (0.8%), α-humulene (0.7%), (S)-β-bisabolene (0.7%), sibirene (0.7%), α-guaiene (0.2%), (+)-α-cadinene (0.2%), α-ylangene (0.1%) and α-copaene (0.1%). Several additional unknown sesquiterpenes were detected in minor amounts (less than 1%). Monoterpenes detected (in decreasing amounts): (4S)-limonene (41.2%), (Z)-β-ocimene (22.4%), β-myrcene (15.1%), terpinolene (9.3%), (E)-β-ocimene (6.0%), α-terpinene (3.6%), γ-terpinene (2.4%) and several others detected in minor amounts (less than 1%).
   enzyme: (E)-β-ocimene synthase [Abies grandis], encoded by f-γhum (AG5); evidence: PMID 9442047. Note: γ-Humulene synthase is primarily involved in the biosynthesis of sesquiterpenes in Abies grandis (Grand Fir) but has been shown to produce a range of monoterpenes when incubated in the presence of geranyl diphosphate. Sesquiterpenes detected (in decreasing amounts): γ-humulene (28.6%), sibirene (15.1%), longifolene (11.8%), β-himachalene (7.2%), γ-himachalene (5.8%), α-himachalene (4.8%), (S)-β-bisabolene (3.9%), α-longipinene (3.4%), (+)-sativene (3.1%), α-ylangene (2.7%), β-gurjunene (2.0%), (E) γ-bisabolene (1.9%), β-longipinene (1.5%), (E)-β-farnesene (1.3%). A large number of sesquiterpenes produced in small amounts were also detected: α-cubebene (0.9%), (+)-δ-amorphene (0.5%), (-)-α-amorphene (0.5%), β-ylangene (0.3%), longicyclene (0.2%), α-cubebene (0.1%), (-)-β-cubebene (0.1%), α-copaene (0.1%), (Z,E)-germacrene B (0.1%), and cyclosativene (<0.1%). Twenty-six additional sesquiterpenes in amounts below 1% were detected. Monoterpenes detected (in decreasing amounts): (4S)-limonene (65%), terpinolene (21%), β-myrcene (9%), (E)-β-ocimene (5%) and several other detected in minor amounts (less than 1%).
   enzyme: (E)-β-ocimene synthase [Arabidopsis thaliana], encoded by TPS03 (AT4G16740); evidence: PMID 20463089, 12624761. Note: The TPS03 terpene synthase from the Col ecotype of Arabidopsis thaliana is a multifunctional enzyme capable of acting on both geranyl pyrophosphate and (2E,6E)-farnesyl pyrophosphate during in vitro assays. However, it appears that the enzyme has more activity as an (E,E)-α-farnesene synthase in vivo. This may be due to substrate availability based on the subcellular localization of the enzyme. TPS03 does not have any putative N-terminal plastid transit peptide that would direct it to the choloroplast, nor does it have any other obvious motifs that would cause it to be targeted to another organelle. In fact, a cytoplasmic localization was suggested by a GFP fusion protein containing the first 50 amino acids of TPS03. The pools of the (E,E)-α-farnesene precursor (2E,6E)-farnesyl pyrophosphate derived from the methylerythritol phosphate pathway I are much higher in the chloroplast than the pools of FPP. Transcripts for the TPS03 gene are upregulated in Col leaves following treatment with the jasmonic acid mimic coronalon or in response to the insect Plutella xylostella. TPS03 transcripts can also be detected in flowers. Maximum enzyme activity was achieved in the presence of Mg2+, whereas 40 mM K+ did not influence enzymatic activity. Interestingly, two different ecotypes of Arabidopsis thaliana show genetic and enzymatic changes at this locus. The Ws ecotype encodes a non-functional protein at the corresponding locus and produces a different range of volatile emissions. On the other hand, a very similar protein is encoded in the genome of the C24 ecotype of Arabidopsis thaliana. It differs only at one amino acid, with a phenylalanine replacing serine 267 in the Col protein sequence. However, its substrate specificity seems quite different. E-β-ocimene is the main product generated by the C24 TPS03 enzyme (94%). Trace amounts of the related acyclic monoterpenes (Z)-β-ocimene (4%) and myrcene (2%) were also found to be synthesized. However, in marked contrast to the Col TPS03 enzyme, the C24 TPS03 does not appear to have (E,E)-α-farnesene synthase activity [PMID 12624761, 20463089]. The pI of the Ws version of the protein was determined to be 6.65. A partial sequence for the C24 ecotype sequence can be obtained at UniProt.
   enzyme: (E)-β-ocimene [Arabidopsis thaliana], encoded by TPS10 (AT2G24210); evidence: PMID 10700382. Note: Partial protein lacking the first 36 amino acids of the polypeptide. These 36 acids are postulated to be part of the targeting signal. Therefore the truncation does not affect the mature protein studied in E.coli. β-Myrcene is the main conversion product catalyzed by TPS10 (56%), followed by (E)-β-ocimene (20%) and minor amounts of cyclic monoterpenes (each less than 5%): limonene, 2-carene and tricyclene.
   enzyme: (E)-β-ocimene synthase [Arabidopsis thaliana], encoded by AT3G25810
   enzyme: (E)-β-ocimene synthase [Arabidopsis thaliana], encoded by TPS-Cin (AT3G25820); evidence: PMID 15299125. Note: The main product of the conversion of geranyl-PP by TPS-Cin is the monoterpene 1,8-cineole (52%). This enzyme is however also able to calalyze the biosynthesis of several additional monoterpenes, albeit in minor quantities: sabinene (14.5%), myrcene (13.3%), β-pinene (7.8%), limonene (4%), α-terpineol (2.4%), α-pinene (1.9%), terpinolene (0.8%) and α-thujene (0.6%).
   enzyme: (E)-β-ocimene synthase [Arabidopsis thaliana], encoded by TPS02; located in chloroplast; evidence: PMID 20463089. Note: The TPS02 terpene synthase from the Ws ecotype of Arabidopsis thaliana is a multifunctional enzyme capable of acting on both geranyl pyrophosphate and (2E,6E)-farnesyl pyrophosphate during in vitro assays. However, it appears that the enzyme has more activity as an (E)-beta-ocimene synthase in vivo. This may be due to substrate availability based on the subcellular localization of the enzyme. TPS02 has a putative 25-amino acid N-terminal plastid transit peptide. The first 35 amino acids of the protein were able to target GFP to chloroplasts. The pools of the (E)-β-ocimene precursor geranyl pyrophosphate derived from the methylerythritol phosphate pathway I are much higher in the chloroplast than the pools of FPP. Transcripts for the TPS02 gene are upregulated in Ws leaves following treatment with the jasmonic acid mimic coronalon or in response to the insect Plutella xylostella. TPS02 transcripts can also be detected in flowers. Maximum enzyme activity was achieved in the presence of Mg2+, whereas 40 mM K+ did not influence enzymatic activity. Interestingly, the Col ecotype of Arabidopsis thaliana encodes a non-functional protein at the corresponding locus and produces a different range of volatile emissions.
   enzyme: (E)-β-ocimene synthase [Picea abies], encoded by TPS-Lin; evidence: PMID 15310829. Note: A cDNA clone was isolated from the shoots of Norway spruce (Picea abies L. Karst) seedlings. The cDNA cloned and expressed into E. coli where it was tested for its terpene synthase activity in the presence of geranyl pyrophosphate, (2E,6E)-farnesyl pyrophosphate and geranylgeranyl pyrophosphate. In the presence of geranyl pyrophosphate, the enzyme predominantly catalyzed the formation (-)-linalool (96.6%), a small amount of (+)-linalool (1.6%) and trace amounts of (E)-β-ocimene (1.0%), β-myrcene (0.2%), (+)-3-carene (0.2%), and terpinolene (0.1%).
   enzyme: (E)-beta-ocimene synthase [Arabidopsis thaliana], encoded by AT3G25830
4. geranyl pyrophosphate => (-)-α-pinene + pyrophosphate (EC 4.2.3.119; RXN-5106)
   enzyme: pinene synthase [Abies grandis], encoded by g-lim1; evidence: PMID 9268308. Note: A cDNA clone was isolated from the stem tissue of Grand fir (Abies grandis) saplings. The cDNA cloned and expressed into E. coli where was tested for its terpene synthase activity in the presence of geranyl pyrophosphate, (2E,6E)-farnesyl pyrophosphate and geranylgeranyl pyrophosphate. Of the three tested substrates, only geranyl pyrophosphate amounted any detectable product. The main product catalyzed by the enzyme is (4S)-limonene, however, smaller amounts of (-)-β-pinene, (-)-α-pinene and (-)-β-phellandrene were also found [optical pure standards were not available for the confirmation of the β-phellandrene enantiomeric form; stereochemical considerations however suggested it to be in the (-)-(4S) form].
   enzyme: pinene synthase [Abies grandis], encoded by g-pin1; evidence: PMID 9268308. Note: A cDNA clone was isolated from the stem tissue of Grand fir (Abies grandis) saplings. The cDNA cloned and expressed into E. coli where was tested for its terpene synthase activity in the presence of geranyl pyrophosphate, (2E,6E)-farnesyl pyrophosphate and geranylgeranyl pyrophosphate. Of the three tested substrates, only geranyl pyrophosphate amounted any detectable product. The enzyme catalyzed the formation of both (-)-β-pinene and (-)-α-pinene.
   enzyme: α-pinene synthase [Abies grandis], encoded by g-teo (AG9); evidence: PMID 10441373. Note: Terpinolene synthase is primarily involved in the biosynthesis of a range of monoterpenes in Abies grandis (Grand Fir). The monoterpenes detected were (in decreasing amounts): terpinolene (42%), (-)-α-pinene (18%), (4S)-limonene (11%), (-)-β-pinene (10%), and several other detected in minor amounts (less than 5%).
   enzyme: α-pinene synthase [Picea abies], encoded by TPS-Car; evidence: PMID 12602896. Note: A cDNA clone was isolated from young developing shoots and foliage of Norway spruce (Picea abies L. Karst). The cDNA cloned and expressed into E. coli where it was tested for its terpene synthase activity in the presence of geranyl pyrophosphate, (2E,6E)-farnesyl pyrophosphate and geranylgeranyl pyrophosphate. Of the three tested substrates, only geranyl pyrophosphate amounted any detectable product: (+)-3-carene (77.7%), terpinolene (11%), sabinene (5%), β-myrcene (3%), γ-terpinene (1%), (-)-α-pinene (0.9%), (-)-β-phellandrene (0.7%), α-terpinene (0.6%), (4S)-limonene (0.4%).
   enzyme: α-pinene synthase [Abies grandis], encoded by g-pin2 (AG11); evidence: PMID 10441373. Note: (-)-Limonene synthase/(-)-α-pinene synthase is primarily involved in the biosynthesis of a range of monoterpenes in Abies grandis (Grand Fir). The monoterpenes detected were (in decreasing amounts): (4S)-limonene (35%), (-)-α-pinene (24%), (-)-β-phellandrene (20%), (-)-β-pinene (11%), sabinene (10%), and several other detected in minor amounts (less than 5%).
   enzyme: pinene synthase [Arabidopsis thaliana], encoded by AT3G25810
   enzyme: α-pinene synthase [Picea abies], encoded by TPS-Pin; evidence: PMID 15310829. Note: A cDNA clone was isolated from the shoots of Norway spruce (Picea abies L. Karst) seedlings. The cDNA cloned and expressed into E. coli where was tested for its terpene synthase activity in the presence of geranyl pyrophosphate, (2E,6E)-farnesyl pyrophosphate and geranylgeranyl pyrophosphate. Of the three tested substrates, only geranyl pyrophosphate amounted any detectable product. The enzyme predominantly catalyzed the formation (-)-β-pinene (57.1%), (-)-α-pinene (27.4%), (-)-β-phellandrene (11%), β-myrcene (2.1%), and trace amounts of (4R)-limonene (0.7%), (+)-α-pinene (0.7%), (+)-β-pinene (0.6%), (4S)-limonene (0.4%).
   enzyme: α-pinene synthase [Picea abies], encoded by TPS-Lim; evidence: PMID 15310829. Note: A cDNA clone was isolated from the shoots of Norway spruce (Picea abies L. Karst) seedlings. The cDNA cloned and expressed into E. coli where it was tested for its terpene synthase activity in the presence of geranyl pyrophosphate, (2E,6E)-farnesyl pyrophosphate and geranylgeranyl pyrophosphate. In the presence of geranyl pyrophosphate, the enzyme predominantly catalyzed the formation (4S)-limonene (87.8%) with small amount of β-myrcene (5.2%), (-)-α-pinene (4.4%), (4R)-limonene (2.1%), and (-)-β-pinene (0.5%).
   enzyme: α-pinene synthase [Abies grandis], encoded by g-cam (AG6); evidence: PMID 10441373. Note: (-)-(1S,4R)-Camphene synthase is primarily involved in the biosynthesis of a range of monoterpenes in Abies grandis (Grand Fir). The monoterpenes detected were (in decreasing amounts): (-)-camphene (54%), (-)-α-pinene (32%), (4S)-limonene (7%), and several other detected in minor amounts (less than 5%).
   enzyme: α-pinene synthase [Abies grandis], encoded by g-βphe (AG8); evidence: PMID 10441373. Note: (-)-(4S)-β-Phellandrene synthase is primarily involved in the biosynthesis of a range of monoterpenes in Abies grandis (Grand Fir). The monoterpenes detected were (in decreasing amounts): (-)-β-phellandrene (52%), (-)-β-pinene (34%), (-)-α-pinene (9%), (4S)-limonene (6%), and several other detected in minor amounts (less than 5%).
   enzyme: α-pinene synthase [Arabidopsis thaliana], encoded by TPS-Cin (AT3G25820); evidence: PMID 15299125. Note: The main product of the conversion of geranyl-PP by TPS-Cin is the monoterpene 1,8-cineole (52%). This enzyme is however also able to calalyze the biosynthesis of several additional monoterpenes, albeit in minor quantities: sabinene (14.5%), myrcene (13.3%), β-pinene (7.8%), limonene (4%), α-terpineol (2.4%), α-pinene (1.9%), terpinolene (0.8%) and α-thujene (0.6%).
